Organism: Rhizobium johnstonii (strain DSM 114642 / LMG 32736 / 3841) (Rhizobium leguminosarum bv. viciae)

Member: Phospho-N-acetylmuramoyl-pentapeptide-transferase, gene mraY (RL3310), UniProt Q1ME30, EC 2.7.8.13
  UDP-N-acetyl-alpha-D-muramoyl-L-alanyl-gamma-D-glutamyl-meso-2,6-diaminopimeloyl-D-alanyl-D-alanine + di-trans,octa-cis-undecaprenyl phosphate = di-trans,octa-cis-undecaprenyl diphospho-N-acetyl-alpha-D-muramoyl-L-alanyl-D-glutamyl-meso-2,6-diaminopimeloyl-D-alanyl-D-alanine + UMP [RHEA:28386]
  Cofactors: Mg(2+)
  Location: Cell inner membrane; Multi-pass membrane protein
  Function: Catalyzes the initial step of the lipid cycle reactions in the biosynthesis of the cell wall peptidoglycan: transfers peptidoglycan precursor phospho-MurNAc-pentapeptide from UDP-MurNAc-pentapeptide onto the lipid carrier undecaprenyl phosphate, yielding undecaprenyl-pyrophosphoryl-MurNAc-pentapeptide, known as lipid I.
  Evidence for the pathway: by sequence model
Member: Biosynthetic peptidoglycan transglycosylase, gene mtgA (RL4627), UniProt Q1MAC8, EC 2.4.99.28
  [GlcNAc-(1->4)-Mur2Ac(oyl-L-Ala-gamma-D-Glu-L-Lys-D-Ala-D-Ala)](n)-di-trans,octa-cis-undecaprenyl diphosphate + beta-D-GlcNAc-(1->4)-Mur2Ac(oyl-L-Ala-gamma-D-Glu-L-Lys-D-Ala-D-Ala)-di-trans,octa-cis-undecaprenyl diphosphate = [GlcNAc-(1->4)-Mur2Ac(oyl-L-Ala-gamma-D-Glu-L-Lys-D-Ala-D-Ala)](n+1)-di-trans,octa-cis-undecaprenyl diphosphate + di-trans,octa-cis-undecaprenyl diphosphate + H(+) [RHEA:23708]
  Location: Cell inner membrane; Single-pass membrane protein
  Function: Peptidoglycan polymerase that catalyzes glycan chain elongation from lipid-linked precursors.
  Evidence for the pathway: by sequence model
Member: UDP-N-acetylglucosamine 1-carboxyvinyltransferase, gene murA (RL0611), UniProt Q1MLP8, EC 2.5.1.7
  phosphoenolpyruvate + UDP-N-acetyl-alpha-D-glucosamine = UDP-N-acetyl-3-O-(1-carboxyvinyl)-alpha-D-glucosamine + phosphate [RHEA:18681]
  Location: Cytoplasm
  Evidence for the pathway: by sequence model
Member: UDP-N-acetylenolpyruvoylglucosamine reductase, gene murB (RL3305), UniProt Q1ME35, EC 1.3.1.98
  UDP-N-acetyl-alpha-D-muramate + NADP(+) = UDP-N-acetyl-3-O-(1-carboxyvinyl)-alpha-D-glucosamine + NADPH + H(+) [RHEA:12248]
  Cofactors: FAD
  Location: Cytoplasm
  Function: Cell wall formation.
  Evidence for the pathway: by sequence model
Member: UDP-N-acetylmuramate--L-alanine ligase, gene murC (RL3306), UniProt Q1ME34, EC 6.3.2.8
  UDP-N-acetyl-alpha-D-muramate + L-alanine + ATP = UDP-N-acetyl-alpha-D-muramoyl-L-alanine + ADP + phosphate + H(+) [RHEA:23372]
  Location: Cytoplasm
  Function: Cell wall formation.
  Evidence for the pathway: by sequence model
Member: UDP-N-acetylmuramoylalanine--D-glutamate ligase, gene murD (RL3309), UniProt Q1ME31, EC 6.3.2.9
  UDP-N-acetyl-alpha-D-muramoyl-L-alanine + D-glutamate + ATP = UDP-N-acetyl-alpha-D-muramoyl-L-alanyl-D-glutamate + ADP + phosphate + H(+) [RHEA:16429]
  Location: Cytoplasm
  Evidence for the pathway: by sequence model
Member: UDP-N-acetylglucosamine--N-acetylmuramyl-(pentapeptide) pyrophosphoryl-undecaprenol N-acetylglucosamine transferase, gene murG (RL3307), UniProt Q1ME33, EC 2.4.1.227
  di-trans,octa-cis-undecaprenyl diphospho-N-acetyl-alpha-D-muramoyl-L-alanyl-D-glutamyl-meso-2,6-diaminopimeloyl-D-alanyl-D-alanine + UDP-N-acetyl-alpha-D-glucosamine = di-trans,octa-cis-undecaprenyl diphospho-[N-acetyl-alpha-D-glucosaminyl-(1->4)]-N-acetyl-alpha-D-muramoyl-L-alanyl-D-glutamyl-meso-2,6-diaminopimeloyl-D-alanyl-D-alanine + UDP + H(+) [RHEA:31227]
  Location: Cell inner membrane; Peripheral membrane protein; Cytoplasmic side
  Function: Cell wall formation. Catalyzes the transfer of a GlcNAc subunit on undecaprenyl-pyrophosphoryl-MurNAc-pentapeptide (lipid intermediate I) to form undecaprenyl-pyrophosphoryl-MurNAc-(pentapeptide)GlcNAc (lipid intermediate II).
  Evidence for the pathway: by sequence model

Pathway: peptidoglycan biosynthesis (cell wall biogenesis) in Rhizobium johnstonii (strain DSM 114642 / LMG 32736 / 3841) (Rhizobium leguminosarum bv. viciae).
